# Starvation
Type: stimulus
Organism: Homo sapiens
Identifier: SIGNOR-ST4

Targets:
Starvation (stimulus) up-regulates AMPK (complex) (indirect). PMID 23000343, PMID 20810907
Starvation (stimulus) up-regulates the activity of SIRT1 (indirect). PMID 15744310